Organism: Xanthomonas oryzae pv. oryzae (strain MAFF 311018)

Sub-pathway: (S)-dihydroorotate from bicarbonate
Step 2 of 3: Aspartate carbamoyltransferase catalytic subunit, gene pyrB (XOO1311), UniProt Q2P5W1, EC 2.1.3.2
  carbamoyl phosphate + L-aspartate = N-carbamoyl-L-aspartate + phosphate + H(+) [RHEA:20013]
  Function: Catalyzes the condensation of carbamoyl phosphate and aspartate to form carbamoyl aspartate and inorganic phosphate, the committed step in the de novo pyrimidine nucleotide biosynthesis pathway.
  Evidence for the pathway: by sequence model

Sub-pathway: orotate from (S)-dihydroorotate (quinone route)
Step 1 of 1: Dihydroorotate dehydrogenase (quinone), gene pyrD (XOO2102), UniProt Q2P3M0, EC 1.3.5.2
  (S)-dihydroorotate + a quinone = orotate + a quinol [RHEA:30187]
  Cofactors: FMN
  Location: Cell membrane; Peripheral membrane protein
  Function: Catalyzes the conversion of dihydroorotate to orotate with quinone as electron acceptor.
  Evidence for the pathway: by sequence model

Sub-pathway: UMP from orotate
Step 1 of 2: Orotate phosphoribosyltransferase, gene pyrE (XOO0474), UniProt Q2P898, EC 2.4.2.10
  orotidine 5'-phosphate + diphosphate = orotate + 5-phospho-alpha-D-ribose 1-diphosphate [RHEA:10380]
  Cofactors: Mg(2+)
  Evidence for the pathway: by sequence model
Step 2 of 2: Orotidine 5'-phosphate decarboxylase, gene pyrF (XOO0226), UniProt Q2P8Z6, EC 4.1.1.23
  orotidine 5'-phosphate + H(+) = UMP + CO2 [RHEA:11596]
  Function: Catalyzes the decarboxylation of orotidine 5'-monophosphate (OMP) to uridine 5'-monophosphate (UMP).
  Evidence for the pathway: by sequence model

Pathway: UMP biosynthesis via de novo pathway (pyrimidine metabolism) in Xanthomonas oryzae pv. oryzae (strain MAFF 311018).
